Automatic matches of the figure's words to Homo sapiens gene names (unchecked): TNF, EEF2K, EIF4E, EEF2, EBP, ELK1

Caption: MAPK regulates TNFα expression by several mechanisms. Tnfα gene transcription can be regulated by ERK, JNK and p38α MAP kinases (and by down-stream protein kinases, including MSK1/2). In addition, the ERK pathway regulates Tnfα mRNA export to the cytoplasm, Tnfα mRNA stability, Tnfα mRNA translation initiation (mediated by MNK), and TNFα shedding by TACE phosphorylation. The p38α MAP kinase pathway regulates Tnfα mRNA translation initiation and Tnfα mRNA stability (mediated by the MNK and MK2/3 pathways). Moreover, the p38γ/δ MAP kinase pathway controls TNFα translation elongation by phosphorylation and inactivation of eukaryotic elongation factor 2 Kinase (eEF2K).
Paper: TNF and MAP kinase signaling pathways. Guadalupe Sabio, et al. Semin Immunol. ;26(3):237-245. PMC4099309, Figure 3
Pathway figure: TNF and MAP kinase signaling pathways
